6-hydroxy-4-sphingenine
Danio rerio, Comparative Toxicogenomics Database, MeSH C092210

Effects on cell and tissue processes:
- [azo rubin S affects amine metabolic process] which results in increased abundance of 6-hydroxy-4-sphingenine, in Embryo, Nonmammalian (PMID 35146542)
